The Botulinum and Tetanus Toxin (BTT) Family (TC 1.C.8)

Transporter Classification Database family. Class 1: Channels/Pores; subclass 1.C: Pore-Forming Toxins (Proteins and Peptides). 4 transport systems.

1.C.8.1.1  Botulinum neurotoxin types A-G. Poly(amindo)amine (PAMAM) detrimers block activity (Förstner et al. 2014). BoNTs inhibit synaptic exocytosis; intoxication requires the di-chain protein to undergo conformational changes in response to pH and redox gradients across the endosomal membrane with consequent formation of a protein-conducting channel by the heavy chain (HC) that translocates the light chain (LC) protease into the cytosol, colocalizing it with the substrate SNARE proteins (Montal 2009). Botulinum toxin type A inhibits salivary secretion, possibly by alterring RNA synthesis (Mao et al. 2020). pH-dependent structural changes in Botulinum Neurotoxin E have been decumented (Lalaurie et al. 2022).
Example: Botulinum neurotoxin precursor, type A of Clostridium botulinum [Bacteria]
Substrates: peptide
Protein: botA (P10845) - Botulinum neurotoxin type A - Clostridium botulinum (strain Hall / ATCC 3502 / NCTC 13319 / Type A) - Secreted / Multi-pass membrane protein
Structures: 1UEE, 1XTF, 1XTG, 2ILP, 2IMA, 2IMB, 2IMC, 2ISE, 2ISG, 2ISH, 2NYY, 2NZ9, 2VU9, 2VUA, 2W2D, 3BOK, 3BON, 3BOO, 3BTA, 3BWI, 3C88, 3C89, 3C8A, 3C8B, 3DDA, 3DDB, 3DS9, 3DSE, 3FUO, 3V0A, 3V0B, 3V0C, 3ZUR, 3ZUS, 4EJ5, 4EL4, 4ELC, 4HEV, 4IQP, 4JRA
PMIDs: 2185020, 2160960, 8863443, 8521962, 6370252, 2126206, 3178218, 3896784, 8243676, 11700044, 16543415, 9783750
Pfam: PF01742, PF07951, PF07953, PF07952

1.C.8.1.2  Tetanus neurotoxin, TetX, of 1315 aas; secreted (Gupta et al. 2023). Tetanus toxin acts by inhibiting neurotransmitter release. It binds to peripheral neuronal synapses, is internalized, and moves by retrograde transport up the axon into the spinal cord where it can move between postsynaptic and presynaptic neurons. It inhibits neurotransmitter release by acting as a zinc endopeptidase that catalyzes the hydrolysis of the '76-Gln-|-Phe-77' bond of synaptobrevin-2.
Example: Tetanus neurotoxin precursor of Clostridium tetani [Bacteria]
Substrates: peptide
Protein: tetX (P04958) - Tetanus toxin - Clostridium tetani (strain Massachusetts / E88) - Secreted / Multi-pass membrane protein
Structures: 1A8D, 1AF9, 1D0H, 1DFQ, 1DIW, 1DLL, 1FV2, 1FV3, 1YVG, 1YXW, 1YYN, 1Z7H, 3HMY, 3HN1, 4J1L, 5N0B, 5N0C
PMIDs: 3536478, 3774547, 12552129, 3510187, 2108021, 1935979, 1396558, 1331807, 9334741
Pfam: PF01742, PF07951, PF07953, PF07952

1.C.8.1.3  Clostridium botulinum neurotoxin (BoNT) type E (The 3d structure is known (Kumaran et al., 2009)). BoNT consists of a light chain (L) and a heavy chain (H) linked by a disulfide bond, where the heavy chain is divided into a translocation domain and an acceptor binding domain (Hc). Tan et al. 2023 explored a recombinant L-HN fragment (EL-HN) composed of the L and HN domains of BoNT/E. Neurotoxicity of L-HN fragments was assessed in mice, and the receptor synaptic vesicle glycoprotein 2C (SV2C) was explored. The 50% mouse lethal dose of the nicked dichain EL-HN fragment (EL-HN-DC) was 0.5 mug, and its neurotoxicity was the highest among the L-HN's of the four serotypes of BoNT(A/B/E/F). The cleavage efficiency of EL-HN-DC toward synaptosome- associated protein 25 (SNAP25) in vitro was 3-fold higher than that of the single chain at the cellular level, and showed 200-fold higher animal toxicity. The EL-HN-DC fragment might enter cells via binding to SV2C to efficiently cleave SNAP25. Thus, the EL-HN fragment showed good biological activity and could be used as a drug screening model and to further explore the molecular mechanism of its transmembrane transport (Tan et al. 2023).
Example: BoNTE of Clostridium botulinum (Q00496) [Bacteria]
Substrates: peptide
Protein: botE (Q00496) - Botulinum neurotoxin type E - Clostridium botulinum - Secreted
Structures: 1T3A, 1T3C, 1ZKW, 1ZKX, 1ZL5, 1ZL6, 1ZN3, 3FFZ
PMIDs: 1543481, 1541280, 2160960, 3888113, 2116911, 8408542, 8243676, 8294407
Pfam: PF01742, PF07951, PF07953, PF07952

1.C.8.1.4  Non-toxic nonhemagglutinin type C of 1196 aas. Assembles with botulinum neurotoxin type C (BoNT/C) and protects it against pH-mediated inactivation or protease activity at pH 2.6 (the pH of the animal gastrointestinal tract) but not at pH 6.0. The non-toxic component is necessary to maintain toxicity.
Example: Nonhemagglutinin type C of Clostridium botulinum C phage (Clostridium botulinum C bacteriophage)
Protein: P46081 - Non-toxic nonhemagglutinin type C - Clostridium botulinum C phage (Clostridium botulinum C bacteriophage) - Secreted